Organism: Clostridium kluyveri (strain ATCC 8527 / DSM 555 / NBRC 12016 / NCIMB 10680 / K1)

Member: Phosphatidylglycerol--prolipoprotein diacylglyceryl transferase, gene lgt (CKL_2697), UniProt A5N0R3, EC 2.5.1.145
  L-cysteinyl-[prolipoprotein] + a 1,2-diacyl-sn-glycero-3-phospho-(1'-sn-glycerol) = an S-1,2-diacyl-sn-glyceryl-L-cysteinyl-[prolipoprotein] + sn-glycerol 1-phosphate + H(+) [RHEA:56712]
  Location: Cell membrane; Multi-pass membrane protein
  Evidence for the pathway: by sequence model

Pathway: lipoprotein biosynthesis (diacylglyceryl transfer) (protein modification) in Clostridium kluyveri (strain ATCC 8527 / DSM 555 / NBRC 12016 / NCIMB 10680 / K1).
